S-adenosyl-L-methionine:4'-hydroxyisoflavone 4'-O-methyltransferase
KEGG reaction R07331

[Equation]
S-Adenosyl-L-methionine + 4'-Hydroxyisoflavone <=> S-Adenosyl-L-homocysteine + 4'-Methoxyisoflavone

[Compounds]
- S-Adenosyl-L-methionine (C00019, C15H22N6O5S)
- S-Adenosyl-L-homocysteine (C00021, C14H20N6O5S)
- 4'-Methoxyisoflavone (C03074, C16H12O3)
- 4'-Hydroxyisoflavone (C22375, C15H10O3)

[Substrate-product pairs]
- 4'-Methoxyisoflavone / 4'-Hydroxyisoflavone (RC00392)

[Enzymes]
- isoflavone 4'-O-methyltransferase (EC 2.1.1.46)
